Pathway figure: Focal adhesion proteins in skeleton and diseases
Paper: Roles of focal adhesion proteins in skeleton and diseases. Sheng Chen, et al. Acta Pharm Sin B. 2023 Mar;13(3):998-1013. PMC10031257, F3
Possible Homo sapiens genes, matched automatically to the figure's text: SRC, VTN, MMP1, MMP10, SOX9, STAT3, RUNX2, ADAMTS5

Caption: FA signaling in cartilage. Integrins are transmembrane proteins connecting chemical and mechanical stimuli between the outside ECMs and inside of chondrocytes. The integrin-mediated signaling pathway is critical for osteoarthritis (OA) development. Peptides and fibronectin fragments containing the RGD cell binding sequence can bind to integrins and other the FA proteins which promotes expression of a number of pro-inflammatory mediators and matrix degrading enzymes. The combined effects of increased ligands as a result of cartilage damage may enable cells within OA joints to elicit pathogenic responses, and thereby drive the progression of OA. In response to integrin activation, PYK2 and/or FAK are recruited to a signaling complex that consists of Src, paxillin, vinculin, talin and kindlin, which result in activation of PI3K and/or MAPK that may lead to cell adhesion and migration. Further, development of OA may result from chronic signaling of inflammatory, catabolic, and hypertrophic molecules as well as other integrin effectors as a result of the increased levels of both ligand and receptor components following joint injury. Furthermore, kindlin-2 is related to mitochondrial oxidative stress and chondrocyte catabolism. In addition, kindlin-2 serves as a major controlling factor in the regulation of the chondrogenesis during prenatal and postnatal skeletal development by regulating TGF-β signalling and Sox 9 expression.
